Reaction class: N1b-N1c:*-C1a:C1b+C2c-C1b+C2c
KEGG reaction class RC00614 (atom-type changes at the reaction centre, the different atoms and the matched atoms)

[Substrate-product pairs]
* Creatine / Guanidinoacetate
* Protein-L-arginine / Protein N5-methyl-L-arginine

[Reactions]
* S-Adenosyl-L-methionine + Guanidinoacetate <=> S-Adenosyl-L-homocysteine + Creatine (R01883)
* S-Adenosyl-L-methionine + Protein-L-arginine <=> S-Adenosyl-L-homocysteine + Protein N5-methyl-L-arginine (R11221)

[Pathways]
* Glycine, serine and threonine metabolism (rn00260)
* Arginine and proline metabolism (rn00330)
* Metabolic pathways (rn01100)

[Orthologs]
* guanidinoacetate N-methyltransferase [EC:2.1.1.2] (K00542)
* type IV protein arginine methyltransferase [EC:2.1.1.322] (K18477)
